Reaction: H2O2 + Nitrite + N-Acetyl-L-tryptophanamide <-> H2O + Nitro compound (SABIO-RK)
MetaNetX Reaction: MNXR132776

Armoracia rusticana: peroxidase (EC 1.11.1.7), PRXC1B (P15232), HRPN (Q42517), PRXC2 (P17179), HRPE5 (P59121), PRXC1A (P00433), PRXC3 (P17180), HRPA2 (P80679). Source: Peroxidase catalyzed nitration of tryptophan derivatives. Mechanism, products and comparison with chemical nitrating agents (PMID 15206949).
  - Nitrite + H2O2 + N-Acetyl-L-tryptophanamide => Nitro compound + H2O; rate law Michaelis-Menten; pH 7.5, 25 °C; Km(N-Acetyl-L-tryptophanamide) 0.0048 ± 0.0003 M, concentration(N-Acetyl-L-tryptophanamide) 0.00015 to 0.008 M, concentration(unknown compound) 1e-06 M, kcat/Km(N-Acetyl-L-tryptophanamide) 860 ± 30 M^-1 s^-1, kcat 4.3 ± 0.1 s^-1, concentration(Nitrite) 1 M, concentration(H2O2) 0.0016 M
Armoracia rusticana: peroxidase (EC 1.11.1.7), HRPA2 (P80679), PRXC1B (P15232), PRXC1A (P00433), HRPE5 (P59121), PRXC2 (P17179), HRPN (Q42517), PRXC3 (P17180). Source: Peroxidase catalyzed nitration of tryptophan derivatives. Mechanism, products and comparison with chemical nitrating agents (PMID 15206949).
  - Nitrite + H2O2 + N-Acetyl-L-tryptophanamide => H2O + Nitro compound
  values for wildtype, pH 7.5, 25.0 °C: Km(N-Acetyl-L-tryptophanamide) 0.0048 M, kcat(N-Acetyl-L-tryptophanamide) 4.3 s^-1, kcat/Km(N-Acetyl-L-tryptophanamide) 860 M^-1 s^-1
Bos taurus: peroxidase (EC 1.11.1.7), LPO (P80025). Source: Peroxidase catalyzed nitration of tryptophan derivatives. Mechanism, products and comparison with chemical nitrating agents (PMID 15206949).
  - H2O2 + N-Acetyl-L-tryptophanamide + Nitrite => Nitro compound + H2O; tissue milk; rate law Michaelis-Menten; pH 7.5, 25 °C; concentration(unknown compound) 1e-07 M, concentration(H2O2) 0.0008 M, kcat 19 ± 1 s^-1, concentration(N-Acetyl-L-tryptophanamide) 0.0003 to 0.012 M, kcat/Km(N-Acetyl-L-tryptophanamide) 8000 ± 900 M^-1 s^-1, concentration(Nitrite) 0.15 M, Km(N-Acetyl-L-tryptophanamide) 0.0023 ± 0.0004 M
  - H2O2 + Nitrite + N-Acetyl-L-tryptophanamide => Nitro compound + H2O; tissue milk; rate const. 260 ± 20 M^-1 s^-1, concentration(H2O2) 0.0008 M, concentration(Enzyme) 1e-07 M, concentration(N-Acetyl-L-tryptophanamide) 0.0107 M, concentration(Nitrite) 0.004 to 0.4 M